Pathway figure: Effect of tripeptide GPE on the PI3K/Akt signaling pathway
Paper: Exploring the Role of Tripeptides in Wound Healing and Skin Regeneration: A Comprehensive Review. Siti Balqis Adnan, et al. Int J Med Sci. 2025;22(16). PMC12595317, F7

Caption: Overview of the effect of tripeptide GPE on the PI3K/Akt signaling pathway. Ligand-induced phosphorylation of the RTKs induces recruitment of the regulatory subunit of PI3K (p85) to the RTKs, relieving the inhibitory interaction with the catalytic subunit (p110) and resulting in activation. The G-protein beta and gamma subunits (Gβγ) subunits downstream of G-protein-coupled receptors (GPCRs), also trigger activation of p110. Activated PI3K enzymes are brought to the membrane, where phosphatidylinositol 4,5-bisphosphate (PIP2) is converted into phosphatidylinositol 3,4,5-trisphosphate (PIP3). Production of PIP3 enables phosphorylation of Akt at threonine 308 (T308) by 3-phosphoinositide-dependent protein kinase-1 (PDK1) and at serine 473 (S473) by the mechanistic target of rapamycin complex 2 (mTORC2). PIP3 also interacts with proteins possessing a pleckstrin homology (PH) domain, such as protein kinases, including Akt and Bruton's tyrosine kinase (BTK). Activation of downstream effectors, including the mechanistic target of rapamycin complex 1 (mTORC1) and ribosomal protein S6 (S6), regulates protein synthesis, cell growth, and metabolism. Phosphatase and tensin homolog (PTEN) dephosphorylates PIP3 back to PIP2, thereby regulating the pathway. Illustration created with BioRender.com
